Relations between molecules in a Homo sapiens pathway from NCI Pathway Interaction Database.
The pairs below are inferred automatically from reactions and complexes. Any citations are for those, not for the pair itself.

Each of AXIN1, PIN1, PPP2CA, PPP2R5A changes the state of MAX [PMID 11018017, 14563837, 15048125, 16537924, 19131971].
FBXW7 changes the state of MAX [PMID 15103331, 15150404, 17558397]; MYC [PMID 15103331, 15150404, 17558397, 20046830, 23112173].
GSK3B changes the state of MAX [PMID 11018017, 14563837, 15048125, 16537924, 19131971]; MYC [PMID 1651323, 8386367, 10551811, 10706881, 10713166, 10866684 and 119 more].
PAK2 changes the state of MAX [PMID 14749374].
SKP2 changes the state of MAX, MYC [PMID 12769843, 12769844].
Each of AXIN1, PIN1, PPP2CA, PPP2R5A controls phosphorylation of MYC [PMID 11018017, 14563837, 15048125, 16537924, 19131971].
GSK3B controls phosphorylation of MYC [PMID 1651323, 8386367, 10551811, 10706881, 10713166, 10866684 and 119 more].
PAK2 controls phosphorylation of MYC [PMID 14749374, 19574224, 22020439, 25326649, 25944903, 26678338].
FBXW7 controls transport of MAX, MYC [PMID 15103331, 15150404, 17558397].
Found in complexes with one another: KAT2A, MAX, MYC, SUPT3H, SUPT7L, TAF10, TAF12, TAF9, TRRAP [PMID 2247058, 7729427, 8224841, 8425218, 8663456, 8858156 and 51 more].
Found in complexes with one another: ACTL6A, KAT5, MAX, MYC, RUVBL1, RUVBL2, TRRAP [PMID 10882073, 10966108, 11509179, 11839798, 12963728, 14615539 and 21 more].
Found in complexes with one another: CDKN2A, MAX, MYC.
Found in complexes with one another: HBP1, MAX, MYC.
Found in complexes with one another: MAX, MYC, PML.
Found in complexes with one another: MAX, MYC, ZBTB17 [PMID 15616584].
Found in complexes with one another: AXIN1, GSK3B, PIN1, PPP2CA, PPP2R5A [PMID 10906131, 11157977, 11818547, 14681455, 15972957, 23169527 and 3 more].

Genes (25): ACTL6A, AXIN1, CDKN2A, FBXW7, GSK3B, HBP1, KAT2A, KAT5, MAX, MYC, PAK2, PIN1, PML, PPP2CA, PPP2R5A, RUVBL1, RUVBL2, SKP2, SUPT3H, SUPT7L, TAF10, TAF12, TAF9, TRRAP, ZBTB17

Pathway: C-MYC pathway